Gene Expression Profile of Peripheral Blood Lymphocytes from Renal Cell Carcinoma Patients Treated with IL-2, InterferonA and Dendritic Cell Vaccine
Gene Expression Profile of Peripheral Blood Lymphocytes from Renal Cell Carcinoma Patients Treated with IL-2, Interferon-α and Dendritic Cell Vaccine. Benita Wolf, et al. PLoS One. 2012;7(12):e50221. PMC3513309, Figure 3

Most of the molecules in the B-cell as well as in the T-cell receptor pathway are down-regulated for non-responding patients upon immunotherapy (POST <PRE), whereas gene expression of the same molecules is up-regulated for responding patients (POST >PRE). Red: up-regulation, Green: down-regulation.

Candidate Homo sapiens genes, from OCR of the figure and alias matching: CD4, CD28, TEC, LCK, ITK, RAC1, PTPN7, ELK1, CD19, CD79B, GRB2, CDC42, PTEN, MTOR
